Pathway figure: Neuronal aggregates: formation, clearance and spreading
Paper: Neuronal aggregates: formation, clearance and spreading. Junghyun Lim, et al. Dev Cell. ;32(4):491-501. PMC4376477, F1
Text mining of the figure suggests these Homo sapiens genes: AR, HSR, HSF1

Caption: Cells and neurons respond to the presence of misfolded proteins by activating heat shock transcription factor (HSF1), which regulates the levels and functions of molecular chaperones (including Hsp70) and co-chaperone systems such as the heat shock response (HR). Hsp70 recognizes and binds misfolded proteins, assisting in refolding or disaggregating oligomers. Accumulation of misfolded protein aggregates in the lumen of the endoplasmic reticulum (ER) also induces ER stress, which subsequently engages the adaptive stress response known as the unfolded protein response (UPR). For example, one of the three components of UPR, inositol-requiring enzyme 1 (IRE1), catalyzes the synthesis of transcription factor X-box binding protein 1 (XBP1), which in turn controls a subset of UPR genes related to protein folding, translocation, and degradation. The two degradation systems, the ubiquitin-proteasome system (UPS) and the autophagy-lysosomal system, are responsible for the degradation of diverse protein substrates. Nascent polypeptides can be ubiquitinated and degraded by the proteasome via a process known as co-translational ubiquitination (CTU). Protein aggregates can be further deposited into aggresomes via dynein-dependent retrograde transport along the microtubule network. Autophagy is the primary pathway for the clearance of protein aggregates or aggresomes. Protein aggregates, which are recognized by autophagy receptors (AR), are sequestered within autophagosomes, which are then fused with endosomes to form amphisomes, and delivered to lysosomes for degradation. However, the intracellular protein aggregates (or fibrils) can also be secreted outside of the cells or neurons via exosomes that are derived from multi-vesicular bodies (MVB). In addition, an unconventional secretory pathway (CUPS) associated with autophagosomes (APG) or amphisomes may provide an alternative path for extracellular release of protein fibrils (exophagy).
